Reaction: O2 + 4 Benzenediol <-> 2 H2O + 4 Benzosemiquinone (SABIO-RK)
KEGG Reaction: R00083